C2c-C6a:C2b+X+X+*+*-*+*+*+O6a+O6a:*-*
KEGG reaction class RC03012 (atom-type changes at the reaction centre, the different atoms and the matched atoms)

## Substrate-product pairs
  Formate / Trichloroethene

## Reactions
  Trichloroethene + Oxygen + 2 H2O + NADH + H+ <=> 2 Formate + 3 Hydrochloric acid + NAD+ (R09152)
